MNXR106792: acetaldehyde:pyrroloquinoline-quinone oxidoreductase

Reaction: 2 H(+) (MNXM1) + acetate (MNXM26) + pyrroloquinoline quinol (MNXM765) = pyrroloquinoline quinone (MNXM601) + acetaldehyde (MNXM75) + H2O (WATER)
Mass and charge balanced.
Compounds:
- H(+) (MNXM1; mnx:PROTON), H, charge 1, SMILES [H+]
- acetate (MNXM26; chebi:30089), C2H3O2, charge -1, SMILES CC(=O)[O-]
- pyrroloquinoline quinol (MNXM765; chebi:77660), C14H4N2O8, charge -4, SMILES O=C([O-])C1=CC2=C(O)C([O-])=C3N=C(C(=O)[O-])C=C(C(=O)[O-])C3=C2N1
- pyrroloquinoline quinone (MNXM601; chebi:58442), C14H3N2O8, charge -3, SMILES O=C([O-])C1=CC2=C(N1)C1=C(N=C(C(=O)[O-])C=C1C(=O)[O-])C(=O)C2=O
- acetaldehyde (MNXM75; chebi:15343), C2H4O, charge 0, SMILES CC=O
- H2O (WATER; mnx:WATER), H2O, charge 0, SMILES [H]O[H]
EC numbers: 1.2.5.2 (aldehyde dehydrogenase (quinone)); 1.2.99.3 (Transferred entry: 1.2.5.2)

The same reaction in each source database:
- KEGG R01019 (acetaldehyde:pyrroloquinoline-quinone oxidoreductase): PQQ + Acetaldehyde + H2O <=> PQQH2 + Acetate
- ModelSEED rxn00749 (acetaldehyde:pyrroloquinoline-quinone oxidoreductase; R01019): H2O + Acetaldehyde + Pyrroloquinoline-quinone = Acetate + H+ + PQQH2
